nannocystin Ax
Homo sapiens, Comparative Toxicogenomics Database, MeSH C000717911

Interactions in context:
- nannocystin Ax inhibits the reaction [TGFB1 protein results in decreased expression of CDH1 protein] (PMID 33848516)
- nannocystin Ax inhibits the reaction [TGFB1 protein results in increased expression of CDH2 protein] (PMID 33848516)
- nannocystin Ax inhibits the reaction [TGFB1 protein results in decreased expression of CLDN1 protein] (PMID 33848516)
- nannocystin Ax inhibits the reaction [TGFB1 protein results in increased phosphorylation of and affects the localization of SMAD2 protein] (PMID 33848516)
- nannocystin Ax inhibits the reaction [TGFB1 protein results in increased phosphorylation of and affects the localization of SMAD3 protein] (PMID 33848516)
- nannocystin Ax inhibits the reaction [TGFB1 protein results in increased expression of SNAI1 protein] (PMID 33848516)
- nannocystin Ax inhibits the reaction [TGFB1 protein results in increased expression of SNAI2 protein] (PMID 33848516)
- nannocystin Ax inhibits the reaction [TGFB1 protein results in increased expression of TGFBR1 protein] (PMID 33848516)
- nannocystin Ax inhibits the reaction [TGFB1 protein results in increased expression of VIM protein] (PMID 33848516)

Effects on cell and tissue processes:
- nannocystin Ax inhibits the reaction [TGFB1 protein results in increased positive regulation of cell-matrix adhesion], in Lung, Cell Line, Tumor (PMID 33848516)
- nannocystin Ax inhibits the reaction [TGFB1 protein results in increased positive regulation of cell migration], in Lung, Cell Line, Tumor (PMID 33848516)
- nannocystin Ax inhibits the reaction [TGFB1 protein results in increased positive regulation of epithelial to mesenchymal transition], in Lung, Cell Line, Tumor (PMID 33848516)
- nannocystin Ax inhibits the reaction [TGFB1 protein results in increased positive regulation of protein localization to nucleus], in Lung, Cell Line, Tumor (PMID 33848516)
- nannocystin Ax inhibits the reaction [[TGFB1 protein results in increased positive regulation of protein localization to nucleus] which affects the localization of SMAD2 protein modified form], in Lung, Cell Line, Tumor (PMID 33848516)
- nannocystin Ax inhibits the reaction [[TGFB1 protein results in increased positive regulation of protein localization to nucleus] which affects the localization of SMAD3 protein modified form], in Lung, Cell Line, Tumor (PMID 33848516)
